4-nonylphenol
Bos taurus, Comparative Toxicogenomics Database, MeSH C041594

4-nonylphenol results in increased activity of protein:
- TH (PMID 15486222)

Interactions in context:
- 4-nonylphenol promotes the reaction [Acetylcholine results in increased activity of TH protein] (PMID 15486222)
- U 0126 inhibits the reaction [4-nonylphenol results in increased activity of TH protein] (PMID 15486222)
